C1y-C1y:*-*:C1x+C1x+O1a-C1x+C1x+O1a
KEGG reaction class RC00886 (atom-type changes at the reaction centre, the different atoms and the matched atoms)

Substrate-product pairs:
16alpha-Hydroxysteroid / 16beta-Hydroxysteroid
7-Oxateasterone / 7-Oxatyphasterol

Reactions:
16alpha-Hydroxysteroid <=> 16beta-Hydroxysteroid (R03228)
7-Oxateasterone <=> 7-Oxatyphasterol (R08842)

Pathways:
Brassinosteroid biosynthesis (rn00905)
